U 0126 (part 2 of 3)
Rattus norvegicus, Comparative Toxicogenomics Database, MeSH C113580

- U 0126 inhibits the reaction [Particulate Matter results in increased expression of HTR2A mRNA] (PMID 31199065)
- U 0126 inhibits the reaction [Particulate Matter results in increased expression of HTR2A protein] (PMID 31199065)
- U 0126 inhibits the reaction [Chlorpromazine results in decreased expression of IBSP mRNA] (PMID 16294319)
- [U 0126 co-treated with Manganese] inhibits the reaction [[Lipopolysaccharides co-treated with IFNG protein] results in increased abundance of Nitric Oxide] (PMID 16488514)
- U 0126 inhibits the reaction [[Lipopolysaccharides co-treated with IFNG protein] results in increased abundance of Nitric Oxide] (PMID 16488514)
- U 0126 inhibits the reaction [Manganese promotes the reaction [[Lipopolysaccharides co-treated with IFNG protein] results in increased expression of NOS2 mRNA]] (PMID 16488514)
- U 0126 inhibits the reaction [Manganese promotes the reaction [[Lipopolysaccharides co-treated with IFNG protein] results in increased expression of TNF protein]] (PMID 16488514)
- [IGF1 protein co-treated with U 0126] promotes the reaction [Isoflurane results in decreased phosphorylation of MAPK1 protein] (PMID 25597859)
- Sirolimus inhibits the reaction [[IGF1 protein co-treated with U 0126] promotes the reaction [Isoflurane results in decreased phosphorylation of MAPK1 protein]] (PMID 25597859)
- U 0126 inhibits the reaction [IGF1 protein results in increased phosphorylation of MAPK1 protein] (PMID 18388193)
- U 0126 inhibits the reaction [IGF1 protein results in increased phosphorylation of MAPK3 protein] (PMID 18388193)
- [U 0126 co-treated with [Air Pollutants results in increased abundance of Particulate Matter]] results in increased secretion of IL1B protein (PMID 39019094)
- [U 0126 co-treated with Acrylamide] results in decreased expression of IL6 mRNA (PMID 29426002)
- [U 0126 co-treated with [Air Pollutants results in increased abundance of Particulate Matter]] results in increased secretion of IL6 protein (PMID 39019094)
- U 0126 inhibits the reaction [diphenylarsinic acid results in increased secretion of IL6 protein] (PMID 28087833)
- U 0126 inhibits the reaction [Mifepristone results in increased expression of ITGA2 protein] (PMID 20959644)
- U 0126 inhibits the reaction [diphenylarsinic acid results in increased expression of and results in increased phosphorylation of JUN protein] (PMID 28087833)
- U 0126 inhibits the reaction [Tetradecanoylphorbol Acetate results in increased expression of JUN mRNA] (PMID 12169099)
- U 0126 inhibits the reaction [KNG1 protein results in increased expression of PTGS2 protein] (PMID 16696851)
- U 0126 inhibits the reaction [KNG1 protein results in increased phosphorylation of MAPK1 protein] (PMID 16696851)
- U 0126 inhibits the reaction [KNG1 protein results in increased phosphorylation of MAPK3 protein] (PMID 16696851)
- U 0126 inhibits the reaction [KNG1 protein results in increased secretion of TAC1 protein] (PMID 16696851)
- U 0126 inhibits the reaction [Cadmium Chloride results in increased phosphorylation of LIPE protein] (PMID 32892022)
- U 0126 inhibits the reaction [anandamide results in increased phosphorylation of and results in increased activity of MAP2K1 protein] (PMID 12657697)
- U 0126 inhibits the reaction [diphenylarsinic acid results in increased expression of MAP2K1 protein] (PMID 28087833)
- U 0126 inhibits the reaction [glyceryl 2-arachidonate results in increased phosphorylation of and results in increased activity of MAP2K1 protein] (PMID 12657697)
- U 0126 inhibits the reaction [MAP2K1 protein results in increased activity of RPS6KB1 protein] (PMID 12411397)
- U 0126 promotes the reaction [NGF protein results in increased phosphorylation of and results in increased activity of MAP2K1 protein] (PMID 14713289)
- U 0126 inhibits the reaction [anandamide results in increased phosphorylation of and results in increased activity of MAP2K2 protein] (PMID 12657697)
- U 0126 inhibits the reaction [diphenylarsinic acid results in increased expression of MAP2K2 protein] (PMID 28087833)
- U 0126 inhibits the reaction [glyceryl 2-arachidonate results in increased phosphorylation of and results in increased activity of MAP2K2 protein] (PMID 12657697)
- U 0126 promotes the reaction [NGF protein results in increased phosphorylation of and results in increased activity of MAP2K2 protein] (PMID 14713289)
- U 0126 affects the reaction [diphenylarsinic acid results in increased phosphorylation of MAPK1 protein] (PMID 28087833)
- [U 0126 co-treated with Oxaliplatin] results in decreased phosphorylation of MAPK1 protein (PMID 19428505)
- U 0126 inhibits the reaction [15-deoxy-delta(12,14)-prostaglandin J2 results in increased phosphorylation of and results in increased activity of MAPK1 protein] (PMID 11687581)
- U 0126 inhibits the reaction [1-Naphthylisothiocyanate results in increased phosphorylation of MAPK1 protein] (PMID 27702592)
- U 0126 inhibits the reaction [2-chloro-N(6)cyclopentyladenosine results in increased phosphorylation of MAPK1 protein] (PMID 17293559)
- U 0126 inhibits the reaction [3,3',4',5,6,7,8-heptamethoxyflavone results in increased phosphorylation of MAPK1 protein] (PMID 31195342)
- U 0126 inhibits the reaction [Acetaminophen results in increased phosphorylation of and results in increased activity of MAPK1 protein] (PMID 17088403)
- U 0126 inhibits the reaction [Acetylcysteine results in increased phosphorylation of MAPK1 protein] (PMID 16983658)
- U 0126 inhibits the reaction [[Air Pollutants results in increased abundance of Particulate Matter] which results in increased phosphorylation of MAPK1 protein] (PMID 39019094)
- U 0126 inhibits the reaction [arsenite results in increased phosphorylation of and results in increased activity of MAPK1 protein] (PMID 21344382)
- U 0126 inhibits the reaction [Atorvastatin results in increased phosphorylation of MAPK1 protein] (PMID 18339080)
- U 0126 inhibits the reaction [cadmium acetate results in increased phosphorylation of MAPK1 protein] (PMID 24577723, 25043952)
- U 0126 inhibits the reaction [Cadmium Chloride results in increased phosphorylation of MAPK1 protein] (PMID 18021293, 24111524)
- U 0126 inhibits the reaction [Capsaicin results in increased phosphorylation of and results in increased activity of MAPK1 protein] (PMID 12196597)
- U 0126 inhibits the reaction [cobaltous chloride results in increased phosphorylation of MAPK1 protein] (PMID 22134701)
- U 0126 inhibits the reaction [Cocaine results in increased phosphorylation of and results in increased activity of MAPK1 protein] (PMID 16219028)
- U 0126 inhibits the reaction [Dextroamphetamine results in increased phosphorylation of MAPK1 protein] (PMID 16459022)
- U 0126 inhibits the reaction [dibenzo(a,l)pyrene results in increased phosphorylation of MAPK1 protein] (PMID 16005925)
- U 0126 inhibits the reaction [Ditiocarb results in increased phosphorylation of MAPK1 protein] (PMID 16603213)
- U 0126 inhibits the reaction [Doxorubicin results in increased localization of MAPK1 protein modified form] (PMID 18775851)
- U 0126 inhibits the reaction [Doxorubicin results in increased phosphorylation of and results in increased activity of MAPK1 protein] (PMID 15843167)
- U 0126 inhibits the reaction [Doxorubicin results in increased phosphorylation of MAPK1 protein] (PMID 18775851)
- U 0126 inhibits the reaction [Estradiol results in increased phosphorylation of MAPK1 protein] (PMID 16123166)
- U 0126 inhibits the reaction [ferrous sulfate results in increased phosphorylation of MAPK1 protein] (PMID 17172471)
- U 0126 inhibits the reaction [Fluoxetine results in increased phosphorylation of and results in increased activity of MAPK1 protein] (PMID 18573488)
- U 0126 inhibits the reaction [Glucose results in increased expression of MAPK1 protein modified form] (PMID 20860660)
- U 0126 inhibits the reaction [Hydrogen Peroxide results in increased activity of MAPK1 protein] (PMID 12513686)
- U 0126 inhibits the reaction [Hydrogen Peroxide results in increased phosphorylation of MAPK1 protein] (PMID 19038359)
- U 0126 inhibits the reaction [Indolinone A results in increased phosphorylation of MAPK1 protein] (PMID 15838870)
- U 0126 inhibits the reaction [Iron results in increased phosphorylation of MAPK1 protein] (PMID 17172471)
- U 0126 inhibits the reaction [Lipopolysaccharides results in increased phosphorylation of MAPK1 protein] (PMID 16683234)
- U 0126 inhibits the reaction [Lovastatin results in increased phosphorylation of MAPK1 protein] (PMID 29341888)
- U 0126 inhibits the reaction [LY 379268 results in increased phosphorylation of MAPK1 protein] (PMID 17293559)
- U 0126 inhibits the reaction [lysophosphatidic acid results in increased phosphorylation of MAPK1 protein] (PMID 12657697)
- U 0126 inhibits the reaction [magnolol results in increased phosphorylation of MAPK1 protein] (PMID 15844002)
- U 0126 inhibits the reaction [manganese chloride results in increased phosphorylation of MAPK1 protein] (PMID 16787641)
- U 0126 inhibits the reaction [Manganese results in increased phosphorylation of MAPK1 protein] (PMID 16787641)
- U 0126 inhibits the reaction [[Methionine deficiency co-treated with Cysteine deficiency] results in increased phosphorylation of and results in increased activity of MAPK1 protein] (PMID 11709198)
- U 0126 inhibits the reaction [Mifepristone results in increased phosphorylation of MAPK1 protein] (PMID 20959644)
- U 0126 inhibits the reaction [NGF protein results in increased phosphorylation of and results in increased activity of MAPK1 protein] (PMID 14713289)
- U 0126 inhibits the reaction [NGF protein results in increased phosphorylation of MAPK1 protein] (PMID 17324588)
- U 0126 inhibits the reaction [Oxaliplatin results in increased phosphorylation of MAPK1 protein] (PMID 37453670)
- U 0126 inhibits the reaction [Palmitic Acid results in increased phosphorylation of MAPK1 protein] (PMID 24080574)
- U 0126 inhibits the reaction [Particulate Matter results in increased phosphorylation of MAPK1 protein] (PMID 31199065, 32710959)
- U 0126 inhibits the reaction [[PDGFB protein binds to PDGFB protein] which results in increased phosphorylation of MAPK1 protein] (PMID 23958495)
- U 0126 inhibits the reaction [Phenylephrine results in increased activity of MAPK1 protein] (PMID 12513686)
- U 0126 inhibits the reaction [Potassium Dichromate results in increased phosphorylation of MAPK1 protein] (PMID 21262251)
- U 0126 inhibits the reaction [Quercetin promotes the reaction [Glucose results in increased expression of MAPK1 protein modified form]] (PMID 20860660)
- U 0126 inhibits the reaction [raiser results in increased phosphorylation of MAPK1 protein] (PMID 29248592)
- U 0126 inhibits the reaction [Smoke analog results in increased phosphorylation of MAPK1 protein] (PMID 19299917)
- U 0126 inhibits the reaction [Smoke results in increased phosphorylation of MAPK1 protein] (PMID 18718921, 36183783)
- U 0126 inhibits the reaction [Streptozocin results in increased phosphorylation of MAPK1 protein] (PMID 30583000)
- U 0126 inhibits the reaction [tetrabromobisphenol A results in increased phosphorylation of MAPK1 protein] (PMID 17205976)
- U 0126 inhibits the reaction [TNF protein results in increased phosphorylation of MAPK1 protein] (PMID 23774252)
- U 0126 inhibits the reaction [Tobacco Smoke Pollution results in increased phosphorylation of MAPK1 protein] (PMID 27212444)
- U 0126 inhibits the reaction [Vitamin K 3 results in increased phosphorylation of MAPK1 protein] (PMID 16310883)
- U 0126 inhibits the reaction [zinc chloride results in increased phosphorylation of MAPK1 protein] (PMID 16960431, 20412391)
- U 0126 inhibits the reaction [Zinc results in increased phosphorylation of MAPK1 protein] (PMID 16960431)
- U 0126 results in decreased phosphorylation of and results in decreased activity of MAPK1 protein (PMID 18573488, 20050970)
- U 0126 inhibits the reaction [dibenzo(a,l)pyrene results in increased phosphorylation of MAPK14 protein] (PMID 16005925)
- U 0126 inhibits the reaction [[Methionine deficiency co-treated with Cysteine deficiency] results in increased activity of MAPK14 protein] (PMID 11709198)
- U 0126 affects the reaction [diphenylarsinic acid results in increased phosphorylation of MAPK3 protein] (PMID 28087833)
- [U 0126 co-treated with Oxaliplatin] results in decreased phosphorylation of MAPK3 protein (PMID 19428505)
- U 0126 inhibits the reaction [15-deoxy-delta(12,14)-prostaglandin J2 results in increased phosphorylation of and results in increased activity of MAPK3 protein] (PMID 11687581)
- U 0126 inhibits the reaction [1-Naphthylisothiocyanate results in increased phosphorylation of MAPK3 protein] (PMID 27702592)
- U 0126 inhibits the reaction [2-chloro-N(6)cyclopentyladenosine results in increased phosphorylation of MAPK3 protein] (PMID 17293559)
- U 0126 inhibits the reaction [Acetaminophen results in increased phosphorylation of and results in increased activity of MAPK3 protein] (PMID 17088403)
- U 0126 inhibits the reaction [Acetylcysteine results in increased phosphorylation of MAPK3 protein] (PMID 16983658)
- U 0126 inhibits the reaction [[Air Pollutants results in increased abundance of Particulate Matter] which results in increased phosphorylation of MAPK3 protein] (PMID 39019094)
- U 0126 inhibits the reaction [Atorvastatin results in increased phosphorylation of MAPK3 protein] (PMID 18339080)
- U 0126 inhibits the reaction [cadmium acetate results in increased phosphorylation of MAPK3 protein] (PMID 24577723, 25043952)
- U 0126 inhibits the reaction [Cadmium Chloride results in increased phosphorylation of MAPK3 protein] (PMID 18021293, 24111524)
- U 0126 inhibits the reaction [Capsaicin results in increased phosphorylation of and results in increased activity of MAPK3 protein] (PMID 12196597)
- U 0126 inhibits the reaction [cobaltous chloride results in increased phosphorylation of MAPK3 protein] (PMID 22134701)
- U 0126 inhibits the reaction [Cocaine results in increased phosphorylation of and results in increased activity of MAPK3 protein] (PMID 16219028, 19474322)
- U 0126 inhibits the reaction [Dextroamphetamine results in increased phosphorylation of MAPK3 protein] (PMID 16459022)
- U 0126 inhibits the reaction [dibenzo(a,l)pyrene results in increased phosphorylation of MAPK3 protein] (PMID 16005925)
- U 0126 inhibits the reaction [Ditiocarb results in increased phosphorylation of MAPK3 protein] (PMID 16603213)
- U 0126 inhibits the reaction [Doxorubicin results in increased localization of MAPK3 protein modified form] (PMID 18775851)
- U 0126 inhibits the reaction [Doxorubicin results in increased phosphorylation of and results in increased activity of MAPK3 protein] (PMID 15843167)
- U 0126 inhibits the reaction [Doxorubicin results in increased phosphorylation of MAPK3 protein] (PMID 18775851)
- U 0126 inhibits the reaction [Estradiol results in increased phosphorylation of MAPK3 protein] (PMID 16123166)
- U 0126 inhibits the reaction [ferrous sulfate results in increased phosphorylation of MAPK3 protein] (PMID 17172471)
- U 0126 inhibits the reaction [Fluoxetine results in increased phosphorylation of and results in increased activity of MAPK3 protein] (PMID 18573488)
- U 0126 inhibits the reaction [Glucose results in increased expression of MAPK3 protein modified form] (PMID 20860660)
- U 0126 inhibits the reaction [Hydrogen Peroxide results in increased activity of MAPK3 protein] (PMID 12513686)
- U 0126 inhibits the reaction [Hydrogen Peroxide results in increased expression of MAPK3 protein modified form] (PMID 19038359)
- U 0126 inhibits the reaction [Indolinone A results in increased phosphorylation of MAPK3 protein] (PMID 15838870)
- U 0126 inhibits the reaction [Iron results in increased phosphorylation of MAPK3 protein] (PMID 17172471)
- U 0126 inhibits the reaction [Lipopolysaccharides results in increased phosphorylation of MAPK3 protein] (PMID 16683234)
- U 0126 inhibits the reaction [Lovastatin results in increased phosphorylation of MAPK3 protein] (PMID 29341888)
- U 0126 inhibits the reaction [LY 379268 results in increased phosphorylation of MAPK3 protein] (PMID 17293559)
- U 0126 inhibits the reaction [lysophosphatidic acid results in increased phosphorylation of MAPK3 protein] (PMID 12657697)
- U 0126 inhibits the reaction [magnolol results in increased phosphorylation of MAPK3 protein] (PMID 15844002)
- U 0126 inhibits the reaction [manganese chloride results in increased phosphorylation of MAPK3 protein] (PMID 16787641)
- U 0126 inhibits the reaction [Manganese results in increased phosphorylation of MAPK3 protein] (PMID 16787641)
- U 0126 inhibits the reaction [[Methionine deficiency co-treated with Cysteine deficiency] results in increased phosphorylation of and results in increased activity of MAPK3 protein] (PMID 11709198)
- U 0126 inhibits the reaction [Mifepristone results in increased phosphorylation of MAPK3 protein] (PMID 20959644)
- U 0126 inhibits the reaction [NGF protein results in increased phosphorylation of and results in increased activity of MAPK3 protein] (PMID 14713289)
- U 0126 inhibits the reaction [NGF protein results in increased phosphorylation of MAPK3 protein] (PMID 17324588)
- U 0126 inhibits the reaction [Oxaliplatin results in increased phosphorylation of MAPK3 protein] (PMID 37453670)
- U 0126 inhibits the reaction [Palmitic Acid results in increased phosphorylation of MAPK3 protein] (PMID 24080574)
- U 0126 inhibits the reaction [Particulate Matter results in increased phosphorylation of MAPK3 protein] (PMID 31199065, 32710959)
- U 0126 inhibits the reaction [[PDGFB protein binds to PDGFB protein] which results in increased phosphorylation of MAPK3 protein] (PMID 23958495)
- U 0126 inhibits the reaction [Phenylephrine results in increased activity of MAPK3 protein] (PMID 12513686)
- U 0126 inhibits the reaction [Potassium Dichromate results in increased phosphorylation of MAPK3 protein] (PMID 21262251)
- U 0126 inhibits the reaction [Quercetin promotes the reaction [Glucose results in increased expression of MAPK3 protein modified form]] (PMID 20860660)
- U 0126 inhibits the reaction [raiser results in increased phosphorylation of MAPK3 protein] (PMID 29248592)
- U 0126 inhibits the reaction [Smoke analog results in increased phosphorylation of MAPK3 protein] (PMID 19299917)
- U 0126 inhibits the reaction [Smoke results in increased phosphorylation of MAPK3 protein] (PMID 18718921, 36183783)
- U 0126 inhibits the reaction [Streptozocin results in increased phosphorylation of MAPK3 protein] (PMID 30583000)
- U 0126 inhibits the reaction [tetrabromobisphenol A results in increased phosphorylation of MAPK3 protein] (PMID 17205976)
- U 0126 inhibits the reaction [TNF protein results in increased phosphorylation of MAPK3 protein] (PMID 23774252)
- U 0126 inhibits the reaction [Tobacco Smoke Pollution results in increased phosphorylation of MAPK3 protein] (PMID 27212444)
- U 0126 inhibits the reaction [Vitamin K 3 results in increased phosphorylation of MAPK3 protein] (PMID 16310883)
- U 0126 inhibits the reaction [zinc chloride results in increased phosphorylation of MAPK3 protein] (PMID 16960431, 20412391, 21575692)
- U 0126 inhibits the reaction [Zinc results in increased phosphorylation of MAPK3 protein] (PMID 16960431)
- U 0126 results in decreased phosphorylation of and results in decreased activity of MAPK3 protein (PMID 18573488, 20050970)
- U 0126 inhibits the reaction [diphenylarsinic acid results in increased phosphorylation of MAPK8 protein] (PMID 28087833)
- U 0126 inhibits the reaction [Lipopolysaccharides results in increased expression of and results in increased activity of MMP2 protein] (PMID 30980805)
- SB 203580 promotes the reaction [U 0126 inhibits the reaction [Lipopolysaccharides results in increased activity of MMP9 protein]] (PMID 16683234)
- U 0126 inhibits the reaction [Lipopolysaccharides results in increased activity of MMP9 protein] (PMID 16683234)
- U 0126 inhibits the reaction [Lipopolysaccharides results in increased expression of and results in increased activity of MMP9 protein] (PMID 16683234, 30980805)
- U 0126 inhibits the reaction [RELA protein binds to MMP9 promoter] (PMID 23774252)
- U 0126 inhibits the reaction [Smoke analog results in increased expression of MMP9 mRNA] (PMID 19299917)
- U 0126 inhibits the reaction [Smoke analog results in increased secretion of MMP9 protein] (PMID 19299917)
- U 0126 inhibits the reaction [TNF protein results in increased expression of and results in increased secretion of MMP9 protein] (PMID 23774252)
- U 0126 inhibits the reaction [TNF protein results in increased expression of MMP9 mRNA] (PMID 23774252)
- U 0126 promotes the reaction [SB 203580 inhibits the reaction [Lipopolysaccharides results in increased activity of MMP9 protein]] (PMID 16683234)
- U 0126 inhibits the reaction [Palmitic Acid results in increased expression of NCF1 mRNA] (PMID 24080574)
- U 0126 inhibits the reaction [Palmitic Acid results in increased expression of NCF2 mRNA] (PMID 24080574)
- U 0126 inhibits the reaction [Acrylamide results in increased expression of NFE2L2 protein] (PMID 29426002)
- U 0126 inhibits the reaction [diphenylarsinic acid results in increased expression of NFE2L2 protein] (PMID 28087833)
- U 0126 inhibits the reaction [ferrous sulfate results in increased phosphorylation of NFKBIA protein] (PMID 17172471)
- U 0126 inhibits the reaction [Iron results in increased phosphorylation of NFKBIA protein] (PMID 17172471)
- 2-(2-amino-3-methoxyphenyl)-4H-1-benzopyran-4-one promotes the reaction [U 0126 inhibits the reaction [NGF protein results in increased susceptibility to Capsaicin]] (PMID 17324588)
- U 0126 inhibits the reaction [NGF protein results in increased susceptibility to Capsaicin] (PMID 17324588)
- U 0126 promotes the reaction [2-(2-amino-3-methoxyphenyl)-4H-1-benzopyran-4-one inhibits the reaction [NGF protein results in increased susceptibility to Capsaicin]] (PMID 17324588)
- U 0126 inhibits the reaction [Mercuric Chloride results in increased expression of NOX1 mRNA] (PMID 23415682)
- U 0126 inhibits the reaction [Lead results in increased expression of NOX4 mRNA] (PMID 25596430)
- U 0126 inhibits the reaction [Palmitic Acid results in increased expression of NOXA1 mRNA] (PMID 24080574)
- U 0126 inhibits the reaction [Palmitic Acid results in increased expression of NOXO1 mRNA] (PMID 24080574)
- U 0126 inhibits the reaction [Phenylephrine results in increased expression of NPPA protein] (PMID 12513686)
- U 0126 inhibits the reaction [Acrylamide results in increased expression of NQO1 mRNA] (PMID 29426002)
